mannose capped hexa arabinofuranoside (cpd15978) in ModelSEED biochemistry

formula C48H80O40, charge 0, mass 1296.0

BiGG mharab__D

Formed in:
- 3 GDP-mannose + hexa arabinofuranoside <=> 3 GDP + 3 H+ + mannose capped hexa arabinofuranoside (rxn10686)
Consumed in:
- 12 D-Arabinose + 8 mannose capped hexa arabinofuranoside + 12 tetra-arabinofuranoside <=> 32 H2O + arabinan complex (Mtb) (rxn10719)